Biosynthesis of foxicin A, foxicin B, foxicin C, foxicin in Streptomyces diastatochromogenes

Organism: Streptomyces diastatochromogenes (NCBI taxon 42236)
Biosynthetic class: NRPS, Type I; PKS
Locus: KT440882.1
Annotation: completeness unknown, quality questionable.

Compounds
- foxicin A
- foxicin B
- foxicin C
- foxicin

Genes, in cluster order
- foxTI (AOE23558.1; 422 aa, + strand): FoxTI. predicted role: biosynthetic, additional
- foxTII (AOE23559.1; 304 aa, + strand): FoxTII. predicted role: transport
- foxTIII (AOE23560.1; 309 aa, + strand): FoxTIII. predicted role: transport
- foxHI (AOE23561.1; 66 aa, - strand): FoxHI
- foxHII (AOE23562.1; 65 aa, + strand): FoxHII
- foxC (AOE23563.1; 346 aa, + strand): FoxC
- foxD (AOE23564.1; 451 aa, - strand): FoxD. predicted role: biosynthetic, additional
- foxOI (AOE23565.1; 409 aa, + strand): FoxOI. predicted role: biosynthetic, additional
- foxHIII (AOE23566.1; 153 aa, - strand): FoxHIII
- foxRI (AOE23567.1; 237 aa, + strand): FoxRI. predicted role: regulatory
- foxRII (AOE23568.1; 417 aa, + strand): FoxRII. predicted role: regulatory
- foxRIII (AOE23569.1; 221 aa, + strand): FoxRIII. predicted role: regulatory
- foxHIV (AOE23570.1; 81 aa, - strand): FoxHIV
- foxTIV (AOE23571.1; 493 aa, - strand): FoxTIV. predicted role: transport
- foxRIV (AOE23572.1; 137 aa, + strand): FoxRIV. predicted role: regulatory
- foxHV (AOE23573.1; 246 aa, - strand): FoxHV
- foxTV (AOE23574.1; 399 aa, - strand): FoxTV. predicted role: transport
- foxA (AOE23575.1; 371 aa, + strand): FoxA
- foxGI (AOE23576.1; 481 aa, + strand): FoxGI
- foxBI (AOE23577.1; 583 aa, + strand): FoxBI. predicted role: biosynthetic, additional; domain order CAL_domain
- foxBII (AOE23578.1; 4807 aa, + strand): FoxBII. predicted role: biosynthetic; domain order ACP - PKS_KS(Modular-KS) - PKS_AT - PKS_DH - PKS_KR - PKS_PP - PKS_KS(Modular-KS) - PKS_AT - PKS_DH - PKS_KR - PKS_PP - Condensation_LCL - FkbH
- foxBIII (AOE23579.1; 945 aa, + strand): FoxBIII. predicted role: biosynthetic, additional; domain order PP-binding - TD
- foxEI (AOE23580.1; 378 aa, + strand): FoxEI. predicted role: biosynthetic, additional; domains Abhydrolase_6, PF00561
- foxEII (AOE23581.1; 259 aa, + strand): FoxEII. predicted role: biosynthetic, additional; domains Abhydrolase_6, PF00561
- foxTVI (AOE23582.1; 131 aa, + strand): FoxTVI
- foxTVII (AOE23583.1; 253 aa, + strand): FoxTVII. predicted role: transport
- foxRV (AOE23584.1; 261 aa, - strand): FoxRV
- foxGII (AOE23585.1; 306 aa, + strand): FoxGII
- foxGIII (AOE23586.1; 283 aa, + strand): FoxGIII
- foxHVI (AOE23587.1; 99 aa, - strand): FoxHVI
- foxOII (AOE23588.1; 259 aa, - strand): FoxOII. predicted role: biosynthetic, additional; domains PhyH
- foxRVI (AOE23589.1; 257 aa, + strand): FoxRVI. predicted role: regulatory
- foxRVII (AOE23590.1; 380 aa, - strand): FoxRVII
- foxRVIII (AOE23591.1; 241 aa, + strand): FoxRVIII
- foxRIX (AOE23592.1; 371 aa, + strand): FoxRIX. predicted role: other
- foxEIII (AOE23593.1; 310 aa, - strand): FoxEIII
- foxHVII (AOE23594.1; 194 aa, - strand): FoxHVII
- foxRX (AOE23595.1; 191 aa, - strand): FoxRX. predicted role: regulatory
- foxTVIII (AOE23596.1; 101 aa, + strand): FoxTVIII
- foxTIX (AOE23597.1; 252 aa, + strand): FoxTIX. predicted role: transport
- foxTX (AOE23598.1; 853 aa, + strand): FoxTX

References: PMID 28270798